two-component system, NtrC family, nitrogen regulation sensor histidine kinase NtrY
KEGG ortholog K13598
Symbol: ntrY
EC: 2.7.13.3

Pathways
Two-component system (map02020)

Functional classification
KEGG Orthology (KO) > Brite Hierarchies > Protein families: metabolism > Protein kinases
KEGG Orthology (KO) > Brite Hierarchies > Protein families: signaling and cellular processes > Two-component system
Enzymes > 2. Transferases > 2.7  Transferring phosphorus-containing groups > 2.7.13  Protein-histidine kinases > 2.7.13.3  histidine kinase
Protein kinases > Histidine kinases > NtrC family
Two-component system > NtrC family > NtrY-NtrX (nitrogen regulation)

Cross-references
COG: COG5000
GO: 0000155

References
Drepper T et al. Cross-talk towards the response regulator NtrC controlling nitrogen metabolism in Rhodobacter capsulatus. FEMS Microbiol Lett 258:250-6 (2006) doi:10.1111/j.1574-6968.2006.00228.x
Pawlowski K et al. Characterization of a novel Azorhizobium caulinodans ORS571 two-component regulatory system, NtrY/NtrX, involved in nitrogen fixation and metabolism. Mol Gen Genet 231:124-38 (1991) PMID:1661370
